Text mining of the figure suggests these Homo sapiens genes: CDC42, PAK1, KLF2, KLF4, MSC
Text mining of the figure suggests these Mus musculus genes: Cdc42, Pak1, Klf2, Klf4, Msc

Caption: Activation of ERK5 by drugs inhibiting the mevalonate pathway and correlation between CDC42 function and ERK5 activity: (a), 3-hydroxy-3-methylglutaryl-coenzym-A-reduktase inhibitors (statins), a group of cholesterol-lowering drugs, and N-bisphosphonates (N-BP), used for osteoporosis treatment, activate ERK5 via inhibition of the mevalonate biosynthesis pathway. By inhibition at different stages of the mevalonate cascade, both drugs interfere with prenylation and subsequent membrane localization of small GTPases such as CDC42, thus stalling them in a functionally inactive stage []. Functional inactivation of CDC42 leads to elevated ERK5 activity, which can be also mimicked by siRNA-mediated knockdown of CDC42 [,]. Activated ERK5 also inhibits PAK1 expression, thereby interfering with downstream effects of CDC42 []; (b), inverse correlation of ERK5 and CDC42 activity in mesenchymal stem cells (MSC) and differentiated osteoblasts. While ERK5 activity is high in MSCs, it drops during osteogenic differentiation [,]. Conversely, CDC42 activity is low in MSCs and rises during the differentiation process [,].
Paper: The MEK5/ERK5 Pathway in Health and Disease. Rupesh Paudel, et al. Int J Mol Sci. 2021 Jul;22(14):7594. PMC8303459, F3
Pathway figure: MEK5/ERK5 Pathway in Health and Disease
